enabled by TUB2 Scer
Organism: Saccharomyces cerevisiae S288C
Type: Gene Ontology causal activity model

Activities:
1. GTPase activity, enabled by TUB2 [mutant phenotype: PMID 8171338]
   part of: cytoplasmic microtubule organization [PMID 8171338]

Gene products: TUB2